Gene list: ZENTELLA_PUTATIVE-DELLA_2HR_DEX_DN
Species: Arabidopsis thaliana
Database: PlantGSEA
Description: Down-Putative DELLA-Regulated Genes 2hr in the DEX-(rga-D17) Dataset. (Table S4 PubmedID:17933900)
Collection: Literature

Genes (94):
- AT3G26630 (Tetratricopeptide repeat (TPR)-like superfamily protein)
- AT5G25280 (serine-rich protein-like protein)
- AT1G49220 (RING/U-box superfamily protein)
- KAI2 (alpha/beta-Hydrolases superfamily protein)
- ANTR2 (Major facilitator superfamily protein)
- ABCG19 (white-brown complex homolog 19)
- AT1G29660 (GDSL-like Lipase/Acylhydrolase superfamily protein)
- ARAB-1 (GDSL-like Lipase/Acylhydrolase superfamily protein)
- AT3G10760 (Homeodomain-like superfamily protein)
- AT1G26920 (zinc finger CCHC domain protein)
- CSLA03 (cellulose synthase-like A3)
- AT2G21180 (uncharacterized protein)
- AT5G02540 (NAD(P)-binding Rossmann-fold superfamily protein)
- AT3G19030 (transcription initiation factor TFIID subunit 1b-like protein)
- AT5G12050 (rho GTPase-activating protein)
- AT5G09460 (transcription factor bHLH143)
- AT5G02890 (HXXXD-type acyl-transferase family protein)
- AT1G49200 (RING/U-box superfamily protein)
- BEE2 (BR enhanced expression 2)
- AT5G13400 (Major facilitator superfamily protein)
- AT5G17700 (MATE efflux family protein)
- RGF9 (root meristem growth factor)
- AT1G78020 (senescence-associated family protein, putative (DUF581))
- AT1G72180 (Leucine-rich receptor-like protein kinase family protein)
- CYP94C1 (cytochrome P450, family 94, subfamily C, polypeptide 1)
- BEE1 (BR enhanced expression 1)
- KCS12 (3-ketoacyl-CoA synthase 12)
- ASG8 (uncharacterized protein)
- ATCSLA09 (Nucleotide-diphospho-sugar transferases superfamily protein)
- AT5G02760 (Protein phosphatase 2C family protein)
- NRT1.1 (nitrate transporter 1.1)
- KCS6 (3-ketoacyl-CoA synthase 6)
- AT5G55620 (uncharacterized protein)
- KUP6 (K+ uptake permease 6)
- AT1G23030 (ARM repeat superfamily protein)
- GTL1 (GT-2-like 1)
- BGAL4 (beta-galactosidase 4)
- GAMT2 (gibberellic acid methyltransferase 2)
- AT5G08520 (Duplicated homeodomain-like superfamily protein)
- AT4G25610 (C2H2-like zinc finger protein)
- AT1G54820 (Protein kinase superfamily protein)
- AT1G49210 (RING/U-box superfamily protein)
- RAV1 (uncharacterized protein)
- HBI1 (basic helix-loop-helix (bHLH) DNA-binding superfamily protein)
- AT4G19530 (disease resistance protein (TIR-NBS-LRR class) family)
- ARL (ARGOS-like protein)
- AT5G02480 (HSP20-like chaperones superfamily protein)
- IAGLU (indole-3-acetate beta-D-glucosyltransferase)
- PUP10 (purine permease 10)
- AT4G17245 (RING/U-box superfamily protein)
- KCS13 (3-ketoacyl-CoA synthase 13)
- G6PD3 (glucose-6-phosphate dehydrogenase 3)
- PIL5 (phytochrome interacting factor 3-like 5)
- ATL15 (RING/U-box superfamily protein)
- CCL (CCR-like protein)
- AT5G01740 (Nuclear transport factor 2 (NTF2) family protein)
- CSLB04 (cellulose synthase-like B4)
- AT4G25830 (Uncharacterized protein family (UPF0497))
- AT4G15680 (Thioredoxin superfamily protein)
- AT3G47250 (transmembrane protein, putative (DUF247))
- CYP86A2 (cytochrome P450, family 86, subfamily A, polypeptide 2)
- AT3G50900 (uncharacterized protein)
- ARR6 (response regulator 6)
- AT3G52870 (IQ calmodulin-binding motif family protein)
- AT1G61740 (Sulfite exporter TauE/SafE family protein)
- HB30 (homeobox protein 30)
- NAS3 (nicotianamine synthase 3)
- KCS14 (3-ketoacyl-CoA synthase 14)
- CER3 (Fatty acid hydroxylase superfamily)
- SEP3 (K-box region and MADS-box transcription factor family protein)
- AT4G25620 (hydroxyproline-rich glycoprotein family protein)
- AtHB23 (homeobox protein 23)
- AT4G38840 (SAUR-like auxin-responsive protein family)
- CYP71B2 (cytochrome P450, family 71, subfamily B, polypeptide 2)
- AT5G57340 (ras guanine nucleotide exchange factor Q-like protein)
- LACS3 (AMP-dependent synthetase and ligase family protein)
- AT2G21220 (SAUR-like auxin-responsive protein family)
- AT1G05805 (basic helix-loop-helix (bHLH) DNA-binding superfamily protein)
- CIPK21 (CBL-interacting protein kinase 21)
- SULTR1;2 (sulfate transporter 1;2)
- BEE3 (BR enhanced expression 3)
- CYP71B7 (cytochrome P450, family 71 subfamily B, polypeptide 7)
- MYB30 (myb domain protein 30)
- TCP9 (TCP family transcription factor)
- AT3G26960 (Pollen Ole e 1 allergen and extensin family protein)
- KCS3 (3-ketoacyl-CoA synthase 3)
- CYP707A2 (cytochrome P450, family 707, subfamily A, polypeptide 2)
- ANNAT4 (annexin 4)
- AT1G72430 (SAUR-like auxin-responsive protein family)
- RLP54 (receptor like protein 54)
- UMAMIT41 (nodulin MtN21 /EamA-like transporter family protein)
- AT5G22270 (uncharacterized protein)
- SWEET1 (Nodulin MtN3 family protein)
- AOP1 (2-oxoglutarate (2OG) and Fe(II)-dependent oxygenase superfamily protein)
